Heat shock transcription factor (gene HSF1, UniProt Q5KMX8, HMDBP13700); also called HSTF, Heat shock factor protein, HSF

Organism: Cryptococcus deneoformans JEC21
Specific function: DNA-binding transcription factor that specifically binds heat shock promoter elements (HSE) and activates transcription (PubMed:17040492). Together with its coregulator SSA1, activates expression of laccase LAC1 during glucose starvation (PubMed:17040492).
Domains: HSF_DNA-bind (PF00447)

Associated metabolites
Laccase

Gene Ontology
Biological process: regulation of transcription from RNA polymerase II promoter
Cellular component: nucleus
Molecular function: sequence-specific DNA binding; sequence-specific DNA binding transcription factor activity; RNA polymerase II core promoter proximal region sequence-specific DNA binding

References
PMID 15653466, PMID 17040492